Target: Glucose transporter  2
Class: transporter
Family: Class I transporters
Genes: human SLC2A2; mouse Slc2a2; rat Slc2a2

Ligands:
1. [3H]2-deoxyglucose (non-selective; human)